Urocanic Acid
Homo sapiens, Comparative Toxicogenomics Database, MeSH D014560

Interactions in context:
- FLG mutant form results in decreased abundance of Urocanic Acid (PMID 24061166)

Effects on cell and tissue processes:
- [Isoniazid affects carboxylic acid metabolic process] which results in increased abundance of Urocanic Acid, in Hep G2 Cells (PMID 40015660)
- [Zoledronic Acid affects regulation of cellular metabolic process] which results in increased abundance of Urocanic Acid, in Kidney Tubules, Proximal, Epithelial Cells, Cell Line (PMID 28871336)
